syne2a (ZFIN:ZDB-GENE-041001-109)
GO-CAM causal activity model. Organism: Danio rerio.

Annotated activities:
- syne2a acts causally upstream of or within nuclear migration [mutant phenotype: PMID 17785424]
- syne2a acts causally upstream of or within photoreceptor cell maintenance [mutant phenotype: PMID 17785424]